# slc34
Organism: Homo sapiens
Source: Surfaceome, functional category of intercellular communication
Parent category: transporter

Members (3):
1. SLC34A1, SLC34A2, SLC34A3